Reactive Oxygen Species
Oryctolagus cuniculus, Comparative Toxicogenomics Database, MeSH D017382

Reactive Oxygen Species results in increased activity of protein:
- MMP2 (PMID 17561096)

Reactive Oxygen Species results in decreased activity of protein:
- PNPLA8 (PMID 15153555)

Interactions in context:
- CYBB mutant form inhibits the reaction [Ofloxacin results in increased abundance of Reactive Oxygen Species] (PMID 23274517)
- [Tyramine results in increased activity of MAOA protein] promotes the reaction [[Reactive Oxygen Species results in increased activity of MMP2 protein] which results in increased activity of SMPD3 protein] (PMID 17561096)
- RAC1 mutant form inhibits the reaction [Ofloxacin results in increased abundance of Reactive Oxygen Species] (PMID 23274517)
